Curated chemical-gene interactions, Comparative Toxicogenomics Database
Organism: Mus musculus

The compound results in increased expression of mRNA:
- Ces1g (PMID 9565681)

Interactions in context:
- [Cholesterol, Dietary co-treated with the compound] results in increased secretion of ALPL protein (PMID 27394961)
- MET gene mutant form promotes the reaction [[Cholesterol, Dietary co-treated with the compound] results in increased secretion of ALPL protein] (PMID 27394961)
- [Cholesterol, Dietary co-treated with the compound] results in increased expression of BAX protein (PMID 27394961)
- [Cholesterol, Dietary co-treated with the compound] results in decreased expression of BCL2 protein (PMID 27394961)
- [Cholesterol, Dietary co-treated with the compound] results in increased cleavage of CASP3 protein (PMID 27394961)
- MET gene mutant form promotes the reaction [[Cholesterol, Dietary co-treated with the compound] results in increased cleavage of CASP3 protein] (PMID 27394961)
- [eicosapentaenoic acid ethyl ester co-treated with the compound co-treated with Dietary Fats] results in increased expression of CCL2 mRNA (PMID 23665937)
- [eicosapentaenoic acid ethyl ester co-treated with the compound co-treated with Dietary Fats] results in increased expression of CCL5 mRNA (PMID 23665937)
- [Cholesterol, Dietary co-treated with the compound] results in increased expression of CCND1 protein (PMID 27394961)
- MET gene mutant form inhibits the reaction [[Cholesterol, Dietary co-treated with the compound] results in increased expression of CCND1 protein] (PMID 27394961)
- [the compound co-treated with Dietary Fats] results in decreased expression of CYP7A1 mRNA (PMID 23665937)
- [Cholesterol, Dietary co-treated with the compound] results in increased expression of GCLC protein (PMID 27394961)
- MET gene mutant form inhibits the reaction [[Cholesterol, Dietary co-treated with the compound] results in increased expression of GCLC protein] (PMID 27394961)
- [the compound co-treated with Dietary Fats] results in decreased expression of HMGCR mRNA (PMID 23665937)
- [eicosapentaenoic acid ethyl ester co-treated with the compound co-treated with Dietary Fats] results in increased expression of ICAM1 mRNA (PMID 23665937)
- [eicosapentaenoic acid ethyl ester co-treated with the compound co-treated with Dietary Fats] results in increased expression of IL1B mRNA (PMID 23665937)
- [Cholesterol, Dietary co-treated with the compound] results in increased phosphorylation of MAPK1 protein (PMID 27394961)
- MET gene mutant form inhibits the reaction [[Cholesterol, Dietary co-treated with the compound] results in increased phosphorylation of MAPK1 protein] (PMID 27394961)
- [Cholesterol, Dietary co-treated with the compound] results in increased phosphorylation of MAPK3 protein (PMID 27394961)
- MET gene mutant form inhibits the reaction [[Cholesterol, Dietary co-treated with the compound] results in increased phosphorylation of MAPK3 protein] (PMID 27394961)
- MET gene mutant form affects the susceptibility to [Cholesterol, Dietary co-treated with the compound] (PMID 27394961)
- MET gene mutant form inhibits the reaction [[Cholesterol, Dietary co-treated with the compound] results in decreased expression of TRP53 protein] (PMID 27394961)
- MET gene mutant form inhibits the reaction [[Cholesterol, Dietary co-treated with the compound] results in increased expression of NFE2L2 protein] (PMID 27394961)
- MET gene mutant form inhibits the reaction [[Cholesterol, Dietary co-treated with the compound] results in increased expression of NR1I3 protein] (PMID 27394961)
- MET gene mutant form inhibits the reaction [[Cholesterol, Dietary co-treated with the compound] results in increased expression of RARA protein] (PMID 27394961)
- MET gene mutant form promotes the reaction [[Cholesterol, Dietary co-treated with the compound] results in decreased expression of PPARA protein] (PMID 27394961)
- MET gene mutant form promotes the reaction [[Cholesterol, Dietary co-treated with the compound] results in increased abundance of Triglycerides] (PMID 27394961)
- MET gene mutant form promotes the reaction [[Cholesterol, Dietary co-treated with the compound] results in increased cleavage of SREBF1 protein] (PMID 27394961)
- MET gene mutant form promotes the reaction [[Cholesterol, Dietary co-treated with the compound] results in increased expression of NR1H3 protein] (PMID 27394961)
- MET gene mutant form promotes the reaction [[Cholesterol, Dietary co-treated with the compound] results in increased oxidation of Glutathione] (PMID 27394961)
- MET gene mutant form promotes the reaction [[[Cholesterol, Dietary co-treated with the compound] results in increased oxidation of Lipids] which results in increased abundance of Thiobarbituric Acid Reactive Substances] (PMID 27394961)
- MET gene mutant form promotes the reaction [[Cholesterol, Dietary co-treated with the compound] results in increased secretion of Bile Acids and Salts] (PMID 27394961)
- MET gene mutant form promotes the reaction [[Cholesterol, Dietary co-treated with the compound] results in increased uptake of and results in increased oxidation of Lipids] (PMID 27394961)
- [Cholesterol, Dietary co-treated with the compound] results in increased expression of NFE2L2 protein (PMID 27394961)
- [Cholesterol, Dietary co-treated with the compound] results in increased expression of NR1H3 protein (PMID 27394961)
- [Cholesterol, Dietary co-treated with the compound] results in increased expression of NR1I3 protein (PMID 27394961)
- [Cholesterol, Dietary co-treated with the compound] results in decreased expression of PPARA protein (PMID 27394961)
- [Cholesterol, Dietary co-treated with the compound] results in increased expression of RARA protein (PMID 27394961)
- [eicosapentaenoic acid ethyl ester co-treated with the compound co-treated with Dietary Fats] results in increased expression of SAA3 mRNA (PMID 23665937)
- eicosapentaenoic acid ethyl ester inhibits the reaction [[the compound co-treated with Dietary Fats] results in increased expression of SCD1 mRNA] (PMID 23665937)
- [the compound co-treated with Dietary Fats] results in increased expression of SCD1 mRNA (PMID 23665937)
- eicosapentaenoic acid ethyl ester inhibits the reaction [[the compound co-treated with Dietary Fats] results in increased expression of SOAT2 mRNA] (PMID 23665937)
- [the compound co-treated with Dietary Fats] results in increased expression of SOAT2 mRNA (PMID 23665937)
- [Cholesterol, Dietary co-treated with the compound] results in increased cleavage of SREBF1 protein (PMID 27394961)
- [Cholesterol, Dietary co-treated with the compound] results in decreased expression of TRP53 protein (PMID 27394961)

Effects on cell and tissue processes:
- MET gene mutant form promotes the reaction [[Cholesterol, Dietary co-treated with the compound] results in decreased activation of protein kinase B activity], in Liver (PMID 27394961)
- Buthionine Sulfoximine promotes the reaction [[Cholesterol co-treated with the compound] results in decreased antioxidant activity], in Liver (PMID 37051633)
- S-ethyl glutathione inhibits the reaction [Buthionine Sulfoximine promotes the reaction [[Cholesterol co-treated with the compound] results in decreased antioxidant activity]], in Liver (PMID 37051633)
- [Cholesterol, Dietary co-treated with the compound] results in increased bile acid biosynthetic process, in Serum (PMID 27394961)
- [Cholesterol, Dietary co-treated with the compound] results in decreased cholesterol homeostasis, in Liver (PMID 27394961)
- [Cholesterol, Dietary co-treated with the compound] results in decreased cholesterol homeostasis, in Serum (PMID 27394961)
- [[Cholesterol, Dietary co-treated with the compound] results in decreased cholesterol homeostasis] which results in increased abundance of Cholesterol, in Liver (PMID 27394961)
- [[Cholesterol, Dietary co-treated with the compound] results in decreased cholesterol homeostasis] which results in increased abundance of Cholesterol, in Serum (PMID 27394961)
- Buthionine Sulfoximine promotes the reaction [[Cholesterol co-treated with the compound] results in decreased glutathione biosynthetic process], in Liver (PMID 37051633)
- [Cholesterol co-treated with the compound] results in decreased glutathione biosynthetic process, in Liver (PMID 37051633)
- S-ethyl glutathione inhibits the reaction [Buthionine Sulfoximine promotes the reaction [[Cholesterol co-treated with the compound] results in decreased glutathione biosynthetic process]], in Liver (PMID 37051633)
- S-ethyl glutathione inhibits the reaction [[Cholesterol co-treated with the compound] results in decreased glutathione biosynthetic process], in Liver (PMID 37051633)
- [Cholesterol, Dietary co-treated with the compound] affects glutathione metabolic process, in Liver (PMID 27394961)
- [[Cholesterol, Dietary co-treated with the compound] affects glutathione metabolic process] which results in increased oxidation of Glutathione, in Liver (PMID 27394961)
- [Cholesterol, Dietary co-treated with the compound] results in increased lipid oxidation, in Liver (PMID 27394961)
- [[Cholesterol, Dietary co-treated with the compound] results in increased lipid oxidation] which results in increased abundance of Thiobarbituric Acid Reactive Substances, in Liver (PMID 27394961)
- Buthionine Sulfoximine promotes the reaction [[Cholesterol co-treated with the compound] results in increased positive regulation of cholesterol import], in Liver (PMID 37051633)
- S-ethyl glutathione inhibits the reaction [Buthionine Sulfoximine promotes the reaction [[Cholesterol co-treated with the compound] results in increased positive regulation of cholesterol import]], in Liver (PMID 37051633)
- Buthionine Sulfoximine promotes the reaction [[Cholesterol co-treated with the compound] results in increased positive regulation of inflammatory response], in Liver (PMID 37051633)
- [Cholesterol co-treated with the compound] results in increased positive regulation of inflammatory response, in Liver (PMID 37051633)
- S-ethyl glutathione inhibits the reaction [Buthionine Sulfoximine promotes the reaction [[Cholesterol co-treated with the compound] results in increased positive regulation of inflammatory response]], in Liver (PMID 37051633)
- S-ethyl glutathione inhibits the reaction [[Cholesterol co-treated with the compound] results in increased positive regulation of inflammatory response], in Liver (PMID 37051633)
- [Cholesterol, Dietary co-treated with the compound] results in increased positive regulation of lipid storage, in Liver (PMID 27394961)
- Buthionine Sulfoximine promotes the reaction [[Cholesterol co-treated with the compound] results in increased positive regulation of reactive oxygen species biosynthetic process], in Liver (PMID 37051633)
- S-ethyl glutathione inhibits the reaction [Buthionine Sulfoximine promotes the reaction [[Cholesterol co-treated with the compound] results in increased positive regulation of reactive oxygen species biosynthetic process]], in Liver (PMID 37051633)
- [Cholesterol, Dietary co-treated with the compound] results in increased protein oxidation, in Liver (PMID 27394961)
- MET gene mutant form promotes the reaction [[Cholesterol, Dietary co-treated with the compound] results in increased protein oxidation], in Liver (PMID 27394961)
- [Cholesterol, Dietary co-treated with the compound] results in decreased triglyceride homeostasis, in Liver (PMID 27394961)
- [Cholesterol, Dietary co-treated with the compound] results in decreased triglyceride homeostasis, in Serum (PMID 27394961)
- [[Cholesterol, Dietary co-treated with the compound] results in decreased triglyceride homeostasis] which results in increased abundance of Triglycerides, in Liver (PMID 27394961)
- [[Cholesterol, Dietary co-treated with the compound] results in decreased triglyceride homeostasis] which results in increased abundance of Triglycerides, in Serum (PMID 27394961)

Compound: Sodium Cholate (MeSH D020358)
